Organism: Homo sapiens
Source: UniProt family, family

Members (4):
TSC22D1, TSC22D2, TSC22D3, TSC22D4

Category: TSC-22/Dip/Bun